Pathway figure: Accurate Encoding and Decoding by Single Cells: Amplitude Versus Frequency Modulation
Paper: Accurate Encoding and Decoding by Single Cells: Amplitude Versus Frequency Modulation. Gabriele Micali, et al. PLoS Comput Biol. 2015 Jun;11(6):e1004222. PMC4452646, F3

Caption: (A) Cartoon of S. cerevisiae in presence of extracellular calcium, considered a paradigm of bursty frequency modulation. Calcium enters through plasma-membrane ion channels and can be stored (released) in (from) vacuoles. Intracellular calcium activates calcineurin, which dephosphorylates Crz1p. Once dephosphorylated, Crz1 binds inporting Nmd5p and enters the nucleus. Exportin Msn5p subsequently removes Crz1 from the nucleus. Cytoplasmic calcium pulses may correspond to Crz1 bursts in the nucleus []. Red arrows indicate movement while blue arrows stand for chemical signaling. (B) Single receptor/ion channel activity, r(t) (blue line), depends on the concentration of extra-cellular stimulus c. The signaling rate u differs between continuous (CM) and bursty modulation (BM). In CM, u is constant rate α during bound intervals, with p b the probability of being bound. In BM, ζ molecules are realized at the time of binding with τ bursts the duration between consecutive bursts (binding events). (C) Different regulatory networks. Linear pathway used for concentration sensing. Incoherent feedforward loop and integral feedback control allow chemical ramps to be sensed.
